Reaction: CO2 + NADP(+) + deoxyviolacein + 2 H2O = 2 H(+) + 2 O2 + NADPH + protodeoxyviolaceinate
Mass and charge balanced.

The same reaction in each source database:
- Rhea: protodeoxyviolaceinate + NADPH + 2 O2 + 2 H(+) = deoxyviolacein + CO2 + NADP(+) + 2 H2O

Names: violacein synthase
EC numbers: 1.14.13.224 (violacein synthase)
Source identifiers: Rhea 49740
MetaNetX MNXR169390
